# Fluoranthene
KEGG compound C19425

## Properties
Formula: C16H10
Exact mass: 202.0783
Mol weight: 202.25

## Cross-references
CAS: 206-44-0
PubChem: 124490097
ChEBI: 33083
